Bdp1 (MGI:MGI:1347077)
GO-CAM causal activity model. Organism: Mus musculus.

Annotated activities:
- Bdp1 acts causally upstream of or within regulation of DNA-templated transcription [sequence alignment: PMID 11161782]
Other statements:
- Bdp1 (located in nucleus) [sequence orthology: PMID 11161782]